Cadmium Chloride (part 28 of 32)
Homo sapiens, Comparative Toxicogenomics Database, MeSH D019256

- [Potassium Dichromate co-treated with methylmercuric chloride co-treated with Cadmium Chloride co-treated with lead acetate co-treated with Zinc Sulfate co-treated with Copper Sulfate co-treated with manganese chloride] results in increased cell death, in Liver, Cell Line (PMID 26865462)
- [Potassium Dichromate co-treated with methylmercuric chloride co-treated with Cadmium Chloride co-treated with nickel chloride co-treated with lead acetate co-treated with Copper Sulfate co-treated with manganese chloride] results in increased cell death, in Liver, Cell Line (PMID 26865462)
- [Potassium Dichromate co-treated with methylmercuric chloride co-treated with Cadmium Chloride co-treated with nickel chloride co-treated with lead acetate co-treated with Copper Sulfate] results in increased cell death, in Liver, Cell Line (PMID 26865462)
- [Potassium Dichromate co-treated with methylmercuric chloride co-treated with Cadmium Chloride co-treated with nickel chloride co-treated with lead acetate co-treated with manganese chloride] results in increased cell death, in Liver, Cell Line (PMID 26865462)
- [Potassium Dichromate co-treated with methylmercuric chloride co-treated with Cadmium Chloride co-treated with nickel chloride co-treated with lead acetate co-treated with Zinc Sulfate co-treated with Copper Sulfate co-treated with manganese chloride] results in increased cell death, in Liver, Cell Line (PMID 26865462)
- [Potassium Dichromate co-treated with methylmercuric chloride co-treated with Cadmium Chloride co-treated with nickel chloride co-treated with lead acetate co-treated with Zinc Sulfate co-treated with Copper Sulfate] results in increased cell death, in Liver, Cell Line (PMID 26865462)
- [Potassium Dichromate co-treated with methylmercuric chloride co-treated with Cadmium Chloride co-treated with nickel chloride co-treated with lead acetate co-treated with Zinc Sulfate co-treated with manganese chloride] results in increased cell death, in Liver, Cell Line (PMID 26865462)
- [Potassium Dichromate co-treated with methylmercuric chloride co-treated with Cadmium Chloride co-treated with nickel chloride co-treated with lead acetate co-treated with Zinc Sulfate] results in increased cell death, in Liver, Cell Line (PMID 26865462)
- [Potassium Dichromate co-treated with methylmercuric chloride co-treated with Cadmium Chloride co-treated with nickel chloride co-treated with lead acetate] results in increased cell death, in Liver, Cell Line (PMID 26865462)
- [Potassium Dichromate co-treated with methylmercuric chloride co-treated with Cadmium Chloride co-treated with nickel chloride co-treated with Zinc Sulfate co-treated with Copper Sulfate co-treated with manganese chloride] results in increased cell death, in Liver, Cell Line (PMID 26865462)
- SNAI1 mutant form inhibits the reaction [Cadmium Chloride results in increased cell death], in Kidney Tubules, Proximal, Epithelial Cells, Cell Line (PMID 25118938)
- Sodium Selenite inhibits the reaction [Cadmium Chloride results in increased cell death], in Neurons, Cell Line, Tumor (PMID 29408665)
- [Tretinoin results in increased neuron differentiation] inhibits the reaction [Sodium Selenite inhibits the reaction [Cadmium Chloride results in increased cell death]], in Neurons, Cell Line, Tumor (PMID 29408665)
- [[Tretinoin results in increased neuron differentiation] which results in decreased susceptibility to Sodium Selenite] inhibits the reaction [Sodium Selenite inhibits the reaction [Cadmium Chloride results in increased cell death]], in Neurons, Cell Line, Tumor (PMID 29408665)
- UBB mutant form inhibits the reaction [Cadmium Chloride results in increased cell death], in Kidney Tubules, Proximal, Cell Line (PMID 26558471)
- zinc chloride inhibits the reaction [Cadmium Chloride results in increased cell death], in Hep G2 Cells (PMID 28390674)
- zinc chloride inhibits the reaction [Cadmium Chloride results in increased cell death], in Neurons, Cell Line, Tumor (PMID 29408665)
- 3-methyladenine inhibits the reaction [Cadmium Chloride results in increased cell growth], in A549 Cells (PMID 29179951)
- Acetylcysteine inhibits the reaction [Cadmium Chloride results in decreased cell growth], in HCT116 Cells (PMID 28690196)
- Acetylcysteine inhibits the reaction [Cadmium Chloride results in increased cell growth], in A549 Cells (PMID 29179951)
- Ascorbic Acid inhibits the reaction [Cadmium Chloride results in decreased cell growth], in HCT116 Cells (PMID 28690196)
- Cadmium Chloride affects cell growth, in Ovary, Cell Line, Tumor (PMID 30682495)
- Cadmium Chloride results in decreased cell growth, in HCT116 Cells (PMID 28690196)
- Cadmium Chloride results in increased cell growth, in A549 Cells (PMID 29179951)
- Glutathione inhibits the reaction [Cadmium Chloride results in decreased cell growth], in HCT116 Cells (PMID 28690196)
- Acetylcysteine inhibits the reaction [[Cadmium Chloride results in increased abundance of Cadmium] which results in increased cell migration], in PC-3 Cells (PMID 34687772)
- Acetylcysteine inhibits the reaction [[Cadmium Chloride results in increased abundance of Cadmium] which results in increased cell migration], in Prostate, Cell Line, Tumor (PMID 34687772)
- ATG4A protein affects the reaction [Cadmium Chloride results in increased cell migration], in A549 Cells (PMID 29179951)
- [Cadmium Chloride results in increased abundance of Cadmium] which results in increased cell migration, in PC-3 Cells (PMID 34687772)
- [Cadmium Chloride results in increased abundance of Cadmium] which results in increased cell migration, in Prostate, Cell Line, Tumor (PMID 34687772)
- Cadmium Chloride results in increased cell migration, in Lung, Epithelium, Cell Line (PMID 23811327)
- Cadmium Chloride results in increased cell migration, in A549 Cells (PMID 28830677, 29179951)
- Cadmium Chloride results in increased cell migration, in Bronchi, Epithelial Cells, Cell Line, Transformed (PMID 30090387)
- EIF3I protein affects the reaction [Cadmium Chloride results in increased cell migration], in Bronchi, Epithelial Cells, Cell Line, Transformed (PMID 30090387)
- HMGA2 protein affects the reaction [Cadmium Chloride results in increased cell migration], in A549 Cells (PMID 28830677)
- 2-(2-amino-3-methoxyphenyl)-4H-1-benzopyran-4-one inhibits the reaction [Cadmium Chloride results in increased cell population proliferation], in Ovary, Cell Line, Tumor (PMID 30682495)
- Acetylcysteine inhibits the reaction [Cadmium Chloride results in decreased cell population proliferation], in Lung, Cell Line, Tumor (PMID 26138014)
- bicalutamide inhibits the reaction [Cadmium Chloride results in increased cell population proliferation], in Prostate, Cell Line, Tumor (PMID 25014244)
- Buthionine Sulfoximine promotes the reaction [Cadmium Chloride results in decreased cell population proliferation], in K562 Cells (PMID 21497582)
- [Cadmium Chloride co-treated with Disulfiram] results in decreased cell population proliferation, in Breast, Cell Line (PMID 23499788)
- Cadmium Chloride results in decreased cell population proliferation, in Colon, Epithelial Cells, Cell Line, Tumor (PMID 24518829)
- Cadmium Chloride results in decreased cell population proliferation, in Kidney Tubules, Proximal, Epithelial Cells, Cell Line (PMID 25118938)
- Cadmium Chloride results in decreased cell population proliferation, in Astrocytes, Cell Line, Tumor (PMID 21787730)
- Cadmium Chloride results in decreased cell population proliferation, in U937 Cells (PMID 9044050)
- Cadmium Chloride results in decreased cell population proliferation, in Sertoli Cells, Cells, Cultured (PMID 24532171)
- Cadmium Chloride results in decreased cell population proliferation, in Lung, Cell Line, Tumor (PMID 26138014)
- Cadmium Chloride results in decreased cell population proliferation, in K562 Cells (PMID 21497582)
- Cadmium Chloride results in decreased cell population proliferation, in MCF-7 Cells (PMID 23376331)
- Cadmium Chloride results in decreased cell population proliferation, in Fetus, Spinal Cord, Anterior Horn Cells, Motor Neurons (PMID 21796402)
- Cadmium Chloride results in decreased cell population proliferation, in Embryo, Mammalian, Kidney, Cell Line (PMID 24962574)
- Cadmium Chloride results in decreased cell population proliferation, in B-Lymphocytes, Cell Line, Tumor (PMID 27647474)
- Cadmium Chloride results in decreased cell population proliferation, in Kidney, Cell Line, Transformed (PMID 27888128)
- Cadmium Chloride results in decreased cell population proliferation, in Kidney Tubules, Proximal, Cell Line, Transformed (PMID 28342888)
- [Cadmium Chloride results in increased abundance of Cadmium] which results in decreased cell population proliferation, in Trophoblasts, Cell Line, Transformed (PMID 33146651)
- [Cadmium Chloride results in increased abundance of Cadmium] which results in increased cell population proliferation, in MCF-7 Cells (PMID 31689473)
- [Cadmium Chloride results in increased abundance of Cadmium] which results in increased cell population proliferation, in Hepatocytes, Cell Line, Transformed (PMID 36602393)
- [Cadmium Chloride results in increased abundance of Cadmium] which results in increased cell population proliferation, in Hep G2 Cells, Cell Line, Transformed (PMID 36602393)
- [Cadmium Chloride results in increased abundance of Cadmium] which results in increased cell population proliferation, in Hepatocytes, Cell Line, Tumor (PMID 36602393)
- Cadmium Chloride results in increased cell population proliferation, in Lung, Epithelium, Cell Line (PMID 23811327)
- Cadmium Chloride results in increased cell population proliferation, in Prostate, Cell Line, Tumor (PMID 25014244)
- Cadmium Chloride results in increased cell population proliferation, in MCF-7 Cells (PMID 20219890)
- Cadmium Chloride results in increased cell population proliferation, in Breast, Cell Line, Tumor (PMID 20219890)
- Cadmium Chloride results in increased cell population proliferation, in Kidney Tubules, Proximal, Cell Line (PMID 25980575)
- Cadmium Chloride results in increased cell population proliferation, in A549 Cells (PMID 28302721, 28830677)
- Cadmium Chloride results in increased cell population proliferation, in Ovary, Cell Line, Tumor (PMID 30682495)
- ESR1 mutant form inhibits the reaction [Cadmium Chloride results in increased cell population proliferation], in MCF-7 Cells (PMID 20219890)
- [ESR1 protein results in increased susceptibility to [Cadmium Chloride results in increased abundance of Cadmium]] which results in increased cell population proliferation, in Breast, Cell Line, Tumor (PMID 31689473)
- ESR2 mutant form promotes the reaction [Cadmium Chloride results in increased cell population proliferation], in MCF-7 Cells (PMID 20219890)
- Fulvestrant inhibits the reaction [Cadmium Chloride results in increased cell population proliferation], in MCF-7 Cells (PMID 20219890)
- Fulvestrant inhibits the reaction [Cadmium Chloride results in increased cell population proliferation], in Ovary, Cell Line, Tumor (PMID 30682495)
- Fulvestrant inhibits the reaction [[ESR1 protein results in increased susceptibility to [Cadmium Chloride results in increased abundance of Cadmium]] which results in increased cell population proliferation], in Breast, Cell Line, Tumor (PMID 31689473)
- HMGA2 protein affects the reaction [Cadmium Chloride results in increased cell population proliferation], in A549 Cells (PMID 28830677)
- HMOX1 protein affects the reaction [Cadmium Chloride results in increased cell population proliferation], in A549 Cells (PMID 28302721)
- HRAS protein mutant form affects the reaction [Cadmium Chloride results in decreased cell population proliferation], in MCF-7 Cells (PMID 23376331)
- JAG1 mutant form inhibits the reaction [Cadmium Chloride results in decreased cell population proliferation], in Kidney Tubules, Proximal, Epithelial Cells, Cell Line (PMID 25118938)
- JAG2 mutant form inhibits the reaction [Cadmium Chloride results in decreased cell population proliferation], in Kidney Tubules, Proximal, Epithelial Cells, Cell Line (PMID 25118938)
- JUN mutant form inhibits the reaction [Cadmium Chloride results in increased cell population proliferation], in MCF-7 Cells (PMID 20219890)
- MT2A protein affects the reaction [[Cadmium Chloride results in increased abundance of Cadmium] which results in decreased cell population proliferation], in Trophoblasts, Cell Line, Transformed (PMID 33146651)
- NFE2L2 protein affects the reaction [Cadmium Chloride results in increased cell population proliferation], in A549 Cells (PMID 28302721)
- N-(N-(3,5-difluorophenacetyl)alanyl)phenylglycine tert-butyl ester inhibits the reaction [Cadmium Chloride results in decreased cell population proliferation], in Kidney Tubules, Proximal, Epithelial Cells, Cell Line (PMID 25118938)
- NOTCH1 mutant form inhibits the reaction [Cadmium Chloride results in decreased cell population proliferation], in Kidney Tubules, Proximal, Epithelial Cells, Cell Line (PMID 25118938)
- Ro 31-7549 promotes the reaction [Cadmium Chloride results in decreased cell population proliferation], in Astrocytes, Cell Line, Tumor (PMID 21787730)
- rottlerin promotes the reaction [Cadmium Chloride results in decreased cell population proliferation], in Astrocytes, Cell Line, Tumor (PMID 21787730)
- T0901317 inhibits the reaction [Cadmium Chloride results in decreased cell population proliferation], in Kidney Tubules, Proximal, Cell Line (PMID 25980575)
- Cadmium Chloride results in decreased cell redox homeostasis, in Hep G2 Cells (PMID 28422390)
- Cadmium Chloride results in decreased cell redox homeostasis, in Respiratory Mucosa (PMID 30572105)
- [Cadmium Chloride results in decreased cell redox homeostasis] which results in decreased abundance of Glutathione, in Respiratory Mucosa (PMID 30572105)
- [Cadmium Chloride results in decreased cell redox homeostasis] which results in increased abundance of Glutathione Disulfide, in Respiratory Mucosa (PMID 30572105)
- naringin inhibits the reaction [Cadmium Chloride results in decreased cell redox homeostasis], in Hep G2 Cells (PMID 28422390)
- [Cadmium Chloride results in increased abundance of Cadmium] which results in decreased cell-substrate adhesion, in Placenta, Trophoblasts, Cell Line (PMID 33422613)
- 2-aminoethoxydiphenyl borate inhibits the reaction [Cadmium Chloride affects cellular calcium ion homeostasis], in Embryo, Mammalian, Liver, Cell Line (PMID 25639782)
- 7-methyl-5-(1-((3-(trifluoromethyl)phenyl)acetyl)-2,3-dihydro-1H-indol-5-yl)-7H-pyrrolo(2,3-d)pyrimidin-4-amine inhibits the reaction [[[Cadmium Chloride results in increased abundance of Cadmium] which affects cellular calcium ion homeostasis] which results in increased abundance of Calcium], in Hep G2 Cells, Intracellular Space (PMID 37300854)
- Acetylcysteine inhibits the reaction [[[Cadmium Chloride results in increased abundance of Cadmium] which affects cellular calcium ion homeostasis] which results in increased abundance of Calcium], in Hep G2 Cells, Intracellular Space (PMID 37300854)
- Cadmium Chloride affects cellular calcium ion homeostasis, in Embryo, Mammalian, Liver, Cell Line (PMID 25639782)
- Cadmium Chloride affects cellular calcium ion homeostasis, in HT29 Cells (PMID 33309878)
- [Cadmium Chloride co-treated with deoxynivalenol] affects cellular calcium ion homeostasis, in HT29 Cells (PMID 33309878)
- [Cadmium Chloride results in increased abundance of Cadmium] promotes the reaction [[Palmitic Acid affects cellular calcium ion homeostasis] which results in increased abundance of Calcium], in Hep G2 Cells, Intracellular Space (PMID 39296152)
- [Cadmium Chloride results in increased abundance of Cadmium] which affects cellular calcium ion homeostasis, in Prostate, Epithelial Cells, Cell Line, Intracellular Space (PMID 28176351)
- [Cadmium Chloride results in increased abundance of Cadmium] which affects cellular calcium ion homeostasis, in Hep G2 Cells, Cytosol (PMID 34516972)
- [Cadmium Chloride results in increased abundance of Cadmium] which affects cellular calcium ion homeostasis, in Hep G2 Cells, Endoplasmic Reticulum (PMID 34516972)
- [Cadmium Chloride results in increased abundance of Cadmium] which affects cellular calcium ion homeostasis, in Hep G2 Cells, Intracellular Space (PMID 37300854, 39296152)
- [[Cadmium Chloride results in increased abundance of Cadmium] which affects cellular calcium ion homeostasis] which results in decreased abundance of Calcium, in Hep G2 Cells, Endoplasmic Reticulum (PMID 34516972)
- [[Cadmium Chloride results in increased abundance of Cadmium] which affects cellular calcium ion homeostasis] which results in increased abundance of Calcium, in Hep G2 Cells, Cytosol (PMID 34516972)
- [[Cadmium Chloride results in increased abundance of Cadmium] which affects cellular calcium ion homeostasis] which results in increased abundance of Calcium, in Hep G2 Cells, Intracellular Space (PMID 37300854, 39296152)
- chloroquine diphosphate inhibits the reaction [Cadmium Chloride affects cellular calcium ion homeostasis], in Embryo, Mammalian, Liver, Cell Line (PMID 25639782)
- Cadmium Chloride affects cellular iron ion homeostasis, in Erythrocytes (PMID 37336463)
- [Cadmium Chloride affects cellular iron ion homeostasis] which results in increased abundance of Iron, in Erythrocytes (PMID 37336463)
- Cadmium Chloride results in decreased cellular iron ion homeostasis, in Kidney Tubules, Proximal, Epithelial Cells, Cell Line, Transformed (PMID 35122928)
- [Cadmium Chloride results in decreased cellular iron ion homeostasis] which results in increased abundance of Ferrous Compounds, in Kidney Tubules, Proximal, Epithelial Cells, Cell Line, Transformed (PMID 35122928)
- Deferoxamine inhibits the reaction [Cadmium Chloride results in decreased cellular iron ion homeostasis], in Kidney Tubules, Proximal, Epithelial Cells, Cell Line, Transformed (PMID 35122928)
- Deferoxamine inhibits the reaction [[Cadmium Chloride results in decreased cellular iron ion homeostasis] which results in increased abundance of Ferrous Compounds], in Kidney Tubules, Proximal, Epithelial Cells, Cell Line, Transformed (PMID 35122928)
- vanillin inhibits the reaction [[Cadmium Chloride affects cellular iron ion homeostasis] which results in increased abundance of Iron], in Erythrocytes (PMID 37336463)
- Acetylcysteine inhibits the reaction [Cadmium Chloride results in increased cellular lipid catabolic process], in Amnion, Cells, Cultured (PMID 9545559)
- 2-(5-benzo(1,3)dioxol-5-yl-2-tert-butyl-3H-imidazol-4-yl)-6-methylpyridine hydrochloride inhibits the reaction [[Cadmium Chloride results in increased abundance of Cadmium] which results in decreased cellular metabolic process], in Kidney Tubules, Proximal, Cell Line, Transformed (PMID 30804470)
- 3-methyladenine inhibits the reaction [Cadmium Chloride results in decreased cellular metabolic process], in Kidney Tubules, Proximal, Epithelial Cells, Cell Line (PMID 33127495)
- 3-methyladenine inhibits the reaction [[Cadmium Chloride results in increased abundance of Cadmium] which results in increased cellular metabolic process], in A549 Cells (PMID 36336208)
- 3-methyladenine inhibits the reaction [[Cadmium Chloride results in increased abundance of Cadmium] which results in increased cellular metabolic process], in Embryo, Mammalian, Lung, Fibroblasts, Cell Line (PMID 36336208)
- 4-(5-benzo(1,3)dioxol-5-yl-4-pyridin-2-yl-1H-imidazol-2-yl)benzamide inhibits the reaction [[Cadmium Chloride results in increased abundance of Cadmium] which results in decreased cellular metabolic process], in Kidney Tubules, Proximal, Cell Line, Transformed (PMID 30804470)
- 4-(6-bromo-1,3-benzodioxol-5-yl)-3a,4,5,9b-3H-cyclopenta(c)quinoline inhibits the reaction [[Cadmium Chloride results in increased abundance of Cadmium] which results in increased cellular metabolic process], in Uterus, Cell Line, Tumor (PMID 31468104)
- 4-phenylbutyric acid inhibits the reaction [Cadmium Chloride results in decreased cellular metabolic process], in Kidney Tubules, Proximal, Epithelial Cells, Cell Line (PMID 33127495)
- 6,7-dimethyl-2-(2E)-3-(1-methyl-2-phenyl-1H-pyrrolo(2,3-b)pyridin-3-yl-prop-2-enoyl)-1,2,3,4-tetrahydroisoquinoline hydrochloride inhibits the reaction [[Cadmium Chloride results in increased abundance of Cadmium] which results in decreased cellular metabolic process], in Kidney Tubules, Proximal, Cell Line, Transformed (PMID 30804470)
- 6-hydroxy-2,5,7,8-tetramethylchroman-2-carboxylic acid inhibits the reaction [[Cadmium Chloride results in increased abundance of Cadmium] which results in decreased cellular metabolic process], in Kidney Tubules, Proximal, Cell Line, Transformed (PMID 30804470)
- 7-methyl-5-(1-((3-(trifluoromethyl)phenyl)acetyl)-2,3-dihydro-1H-indol-5-yl)-7H-pyrrolo(2,3-d)pyrimidin-4-amine inhibits the reaction [[Cadmium Chloride results in increased abundance of Cadmium] which results in decreased cellular metabolic process], in Neurons, Cell Line, Tumor (PMID 37300869)
- ABCG2 protein inhibits the reaction [Cadmium Chloride results in decreased cellular metabolic process], in HEK293 Cells (PMID 34074729)
- ABCG2 protein mutant form affects the reaction [Cadmium Chloride results in decreased cellular metabolic process], in HEK293 Cells (PMID 34074729)
- Acetylcysteine inhibits the reaction [[Cadmium Chloride results in increased abundance of Cadmium] which results in decreased cellular metabolic process], in Neurons, Cell Line, Tumor (PMID 37300869)
- Acetylcysteine inhibits the reaction [[Cadmium Chloride results in increased abundance of Cadmium] which results in decreased cellular metabolic process], in Hep G2 Cells (PMID 37300854)
- ACVR1B protein affects the reaction [[Cadmium Chloride results in increased abundance of Cadmium] which results in decreased cellular metabolic process], in Kidney Tubules, Proximal, Cell Line, Transformed (PMID 30804470)
- ATG5 protein affects the reaction [[Cadmium Chloride results in increased abundance of Cadmium] which results in increased cellular metabolic process], in Tongue, Epithelial Cells, Cell Line, Tumor (PMID 31319114)
- AZD3965 inhibits the reaction [[Cadmium Chloride results in increased abundance of Cadmium] which results in increased cellular metabolic process], in A549 Cells (PMID 36336208)
- bafilomycin A1 inhibits the reaction [Cadmium Chloride results in decreased cellular metabolic process], in Kidney Tubules, Proximal, Epithelial Cells, Cell Line (PMID 33127495)
- BECN1 protein affects the reaction [Cadmium Chloride results in decreased cellular metabolic process], in Kidney Tubules, Proximal, Epithelial Cells, Cell Line (PMID 33127495)
- benzyloxycarbonylvalyl-alanyl-aspartyl fluoromethyl ketone inhibits the reaction [[Cadmium Chloride results in increased abundance of Cadmium] which results in decreased cellular metabolic process], in Kidney Tubules, Proximal, Cell Line, Transformed (PMID 30804470)
- BNIP3 protein affects the reaction [Cadmium Chloride results in decreased cellular metabolic process], in Kidney Tubules, Proximal, Epithelial Cells, Cell Line (PMID 33127495)
- Cadmium Chloride affects cellular metabolic process, in Insulin-Secreting Cells, Cell Line, Tumor (PMID 35457000)
- [Cadmium Chloride co-treated with deoxynivalenol] affects cellular metabolic process, in HT29 Cells (PMID 33309878)
- Cadmium Chloride inhibits the reaction [Cisplatin results in decreased cellular metabolic process], in A549 Cells (PMID 28302721)
- Cadmium Chloride inhibits the reaction [Cisplatin results in decreased cellular metabolic process], in Lung, Cell Line, Tumor (PMID 28302721)
- Cadmium Chloride inhibits the reaction [Gemcitabine results in decreased cellular metabolic process], in A549 Cells (PMID 28302721)
- Cadmium Chloride results in decreased cellular metabolic process, in HT29 Cells (PMID 33309878)
- Cadmium Chloride results in decreased cellular metabolic process, in Kidney Tubules, Proximal, Epithelial Cells, Cell Line (PMID 33127495)
- Cadmium Chloride results in decreased cellular metabolic process, in Fetus, Hepatocytes, Cell Line (PMID 35183672)
- Cadmium Chloride results in decreased cellular metabolic process, in Pancreas, Cell Line, Tumor (PMID 34905088)
- Cadmium Chloride results in decreased cellular metabolic process, in HEK293 Cells (PMID 34074729, 35027733)
- Cadmium Chloride results in decreased cellular metabolic process, in Liver, Cell Line, Transformed (PMID 35027733)
- Cadmium Chloride results in decreased cellular metabolic process, in Hep G2 Cells (PMID 28314151)
- Cadmium Chloride results in decreased cellular metabolic process, in Skin, Keratinocytes, Cell Line (PMID 28314151)
- Cadmium Chloride results in decreased cellular metabolic process, in Bronchi, Epithelial Cells, Cell Line, Transformed (PMID 28302721)
- [Cadmium Chloride results in decreased susceptibility to Cisplatin] inhibits the reaction [Cisplatin results in decreased cellular metabolic process], in A549 Cells (PMID 28302721)
- [Cadmium Chloride results in decreased susceptibility to Gemcitabine] inhibits the reaction [Gemcitabine results in decreased cellular metabolic process], in A549 Cells (PMID 28302721)
- [Cadmium Chloride results in increased abundance of Cadmium] affects the reaction [[Air Pollutants results in increased abundance of Particulate Matter analog] which affects cellular metabolic process], in Bronchi, Epithelial Cells, Cell Line, Transformed (PMID 38156290)
- [Cadmium Chloride results in increased abundance of Cadmium] inhibits the reaction [[Air Pollutants results in increased abundance of Particulate Matter] which results in decreased cellular metabolic process], in Bronchi, Epithelial Cells, Cell Line, Transformed (PMID 38156290)
- [Cadmium Chloride results in increased abundance of Cadmium] inhibits the reaction [Aldosterone results in decreased cellular metabolic process], in Liver, Cell Line, Tumor (PMID 29957541)
- [Cadmium Chloride results in increased abundance of Cadmium] inhibits the reaction [Dihydrotestosterone results in increased cellular metabolic process], in Human Umbilical Vein Endothelial Cells (PMID 30478740)
- [Cadmium Chloride results in increased abundance of Cadmium] inhibits the reaction [[Vehicle Emissions results in increased abundance of Particulate Matter] which results in increased cellular metabolic process], in Bronchi, Epithelial Cells, Cell Line, Transformed (PMID 38156290)
- [Cadmium Chloride results in increased abundance of Cadmium] which results in decreased cellular metabolic process, in Neurons, Cell Line, Tumor (PMID 33774064, 37300869)
- [Cadmium Chloride results in increased abundance of Cadmium] which results in decreased cellular metabolic process, in U937 Cells (PMID 28949029)
- [Cadmium Chloride results in increased abundance of Cadmium] which results in decreased cellular metabolic process, in HeLa Cells (PMID 32142837)
- [Cadmium Chloride results in increased abundance of Cadmium] which results in decreased cellular metabolic process, in Fibroblasts, Cell Line, Transformed (PMID 32142837)
- [Cadmium Chloride results in increased abundance of Cadmium] which results in decreased cellular metabolic process, in Kidney Tubules, Proximal, Epithelial Cells, Cell Line, Transformed (PMID 34510229)
- [Cadmium Chloride results in increased abundance of Cadmium] which results in decreased cellular metabolic process, in Adipocytes, Cells, Cultured (PMID 35301059)
- [Cadmium Chloride results in increased abundance of Cadmium] which results in decreased cellular metabolic process, in Placenta, Cell Line, Tumor (PMID 35384129, 35908931)
- [Cadmium Chloride results in increased abundance of Cadmium] which results in decreased cellular metabolic process, in Hep G2 Cells (PMID 37300854)
- [Cadmium Chloride results in increased abundance of Cadmium] which results in decreased cellular metabolic process, in Bronchi, Epithelial Cells, Cell Line, Transformed (PMID 38156290)
- [Cadmium Chloride results in increased abundance of Cadmium] which results in decreased cellular metabolic process, in Kidney Tubules, Proximal, Cell Line, Transformed (PMID 30804470, 35413622)
- [Cadmium Chloride results in increased abundance of Cadmium] which results in decreased cellular metabolic process, in THP-1 Cells, Macrophages (PMID 26370970)
- [Cadmium Chloride results in increased abundance of Cadmium] which results in increased cellular metabolic process, in Uterus, Cell Line, Tumor (PMID 31468104)
- [Cadmium Chloride results in increased abundance of Cadmium] which results in increased cellular metabolic process, in Tongue, Epithelial Cells, Cell Line, Tumor (PMID 31319114)
- [Cadmium Chloride results in increased abundance of Cadmium] which results in increased cellular metabolic process, in Prostate, Epithelial Cells, Cell Line (PMID 28176351)
- [Cadmium Chloride results in increased abundance of Cadmium] which results in increased cellular metabolic process, in A549 Cells (PMID 36336208)
- [Cadmium Chloride results in increased abundance of Cadmium] which results in increased cellular metabolic process, in Embryo, Mammalian, Lung, Fibroblasts, Cell Line (PMID 36336208)
